15-methylhexadecasphinganine (cpd40262) in ModelSEED biochemistry

formula C17H38NO2, charge 1; SMILES CC(C)CCCCCCCCCCC[C@@H](O)[C@@H]([NH3+])CO; InChIKey VFYHIOGWELBGIK-DLBZAZTESA-O

Synonyms: (2S,3R)-1,3-dihydroxy-15-methylhexadecan-2-aminium; 15-methylhexadecadihydrosphingosine cation; 15-methylhexadecadihydrosphingosine(1+); 15-methylhexadecasphinganine cation; C17 isosphinganine

ChEBI 70829

Formed in:
- H2O + H+ + N-acyl-15-methylhexadecasphinganine <=> a carboxylate + 15-methylhexadecasphinganine (rxn50305)
Consumed in:
- NADP + 15-methylhexadecasphinganine <=> NADPH + H+ + 3-dehydro-15-methylhexadecasphinganine (rxn50287)
- C26-CoA + 15-methylhexadecasphinganine <=> CoA + H+ + N-acyl-15-methylhexadecasphinganine (rxn50288)
- ATP + 15-methylhexadecasphinganine <=> ADP + H+ + 15-methylhexadecasphinganine 1-phosphate (rxn50310)